Curated chemical-gene interactions, Comparative Toxicogenomics Database
Organism: Caenorhabditis elegans

The compound results in increased expression of mRNA:
- cyp-31A3 (PMID 11697852)

Interactions in context:
- UNC-79 gene mutant form results in increased susceptibility to the compound (PMID 21945072)

Compound: Toluene (MeSH D014050)
